Category: Myotubularins
Organism: Homo sapiens
Source: HGNC, mainclass

Members (15):
- MTM1, MTMR1, MTMR10, MTMR11, MTMR12, MTMR14, MTMR2, MTMR3, MTMR4, MTMR6, MTMR7, MTMR8, MTMR9, SBF1, SBF2